Possible Homo sapiens genes, matched automatically to the figure's text: ORAI1, SAMD9L, CA1, MCU, STIM1

Caption: Schematic depiction of some of the Ca2+ channels, pumps and exchangers involved in Ca2+signalling in mammalian cells. Ca2+ influx channels include the ORAI1 channel (an example of a store-operated Ca2+ entry channel), L-type Ca2+ channels (an example of a voltage-gated Ca2+ channel), P2X receptor channel (an example of a ligand-gated Ca2+ channel) and TRP channels (channels that vary in their Ca2+ selectivity). GPCRs increase [Ca2+]CYT via PLC-mediated generation of IP3 and activation of IP3R. [Ca2+]CYT levels are sustained at low levels through the active efflux of Ca2+ by PMCAs and Na+/Ca2+ exchangers on the plasma membrane. Sequestration of Ca2+ into the ER Ca2+ store is mediated by SERCA, into the mitochondria by mitochondrial Ca2+ uniporter (MCU) and into the Golgi by secretory pathway Ca2+-ATPase (SPCA). Increases in [Ca2+]CYT can result in the activation of calcineurin (CaN) that phosphorylates the transcription factor NFAT, which after translocation into the nucleus regulates gene transcription (Crabtree, ). Calcium can also activate many cytosolic proteins with Ca2+-sensitivity confirmation and activities such as calpain, which can regulate a number of important cellular processes including cytoskeletal remodelling and motility (Storr et al., ).
Paper: Calcium influx pathways in breast cancer: opportunities for pharmacological intervention. I Azimi, et al. Br J Pharmacol. 2014 Feb;171(4):945-960. PMC3925034, Figure 1
Pathway figure: Schematic depiction of some of the Ca2+ channels, pumps and exchangers involved in Ca2+signalling in mammalian cells
